Organism: Homo sapiens
Source: TRRUST v2
Content: regulatory links found by sentence-based text mining and checked by hand

Activated targets (11):
- AKR1C2 (aldo-keto reductase family 1 member C2): PMID 19051271
- ATM (ATM serine/threonine kinase): PMID 19051271
- CD44 (CD44 molecule (IN blood group)): PMID 17487558
- CTPS1 (CTP synthase 1): PMID 19051271
- FN1 (fibronectin 1): PMID 20646316
- FOS (Fos proto-oncogene, AP-1 transcription factor subunit): PMID 19051271
- GDF15 (growth differentiation factor 15): PMID 19051271
- ICAM1 (intercellular adhesion molecule 1): PMID 17487558
- ITGB1 (integrin subunit beta 1): PMID 17487558
- MMP2 (matrix metallopeptidase 2): PMID 20646316
- NR2F1 (nuclear receptor subfamily 2 group F member 1): PMID 19051271

Repressed targets (11):
- CDH2 (cadherin 2): PMID 19581928, 21796367
- ERBB3 (erb-b2 receptor tyrosine kinase 3): PMID 19051271
- F2R (coagulation factor II thrombin receptor): PMID 19051271
- ILK (integrin linked kinase): PMID 19051271
- MYB (MYB proto-oncogene, transcription factor): PMID 19051271
- NF1 (neurofibromin 1): PMID 19051271
- PFDN4 (prefoldin subunit 4): PMID 19051271
- RAP1A (RAP1A, member of RAS oncogene family): PMID 19051271
- RBL2 (RB transcriptional corepressor like 2): PMID 19051271
- RUNX2 (RUNX family transcription factor 2): PMID 21931630, 12270142
- SRPX (sushi repeat containing protein X-linked): PMID 19051271

Targets, direction not stated (3):
- CDH1 (cadherin 1): PMID 21796367
- DKK1 (dickkopf Wnt signaling pathway inhibitor 1): PMID 18453541
- POSTN (periostin): PMID 21801849

Transcription factor: TWIST2 (twist family bHLH transcription factor 2)
